Ethyl oleate (NF)
KEGG drug D04090

## Properties
Formula: C20H38O2
Exact mass: 310.2872
Mol weight: 310.51

## Efficacy
Pharmaceutic aid (vehicle)

## Cross-references
CAS: 111-62-6
PubChem: 47206044
ChEBI: 84940
LigandBox: D04090
J-GLOBAL: J10.107I
